Peptide GPCRs
Organism: Bos taurus. WikiPathways WP1001.
This pathway was inferred from Homo sapiens pathway WP24 with a 89.0% conversion rate.
Classified as: G protein mediated signaling pathway

G protein mediated signaling pathway for a number of receptor classes.

Interactions:
- Oxytocin binds (AVPR2, AVPR1A, AVPR1B, OXTR)
- FSHR leads to [Gs Pathway]
- AVPR1A leads to [Gq/G11 Pathway]
- AVPR1B leads to [Gq/G11 Pathway]
- AGTR1 leads to [Gq/G11 Pathway]
- TSHR leads to [Gs Pathway]
- AVPR2 leads to [Gs Pathway]
- MC2R leads to [Gs Pathway]
- NMBR leads to [Gq/G11 Pathway]
- MC1R leads to [Gs Pathway]
- GRPR leads to [Gq/G11 Pathway]
- GNRHR leads to [Gq/G11 Pathway]
- TRHR leads to [Gq/G11 Pathway]
- EDNRA leads to [Gq/G11 Pathway]
- EDNRB leads to [Gq/G11 Pathway]
- GALR1 leads to [Gi/Go Pathway]
- CCKAR leads to [Gq/G11 Pathway]
- Bradykinin binds (BDKRB2, BDKRB1)
- CCKBR leads to [Gq/G11 Pathway]
- BDKRB2 leads to [Gq/G11 Pathway]
- NPY1R leads to [Gi/Go Pathway]
- OPRD1 leads to [Gi/Go Pathway]
- NK1R (TACR1) leads to [Gq/G11 Pathway]
- OPRK1 leads to [Gi/Go Pathway]
- TACR2 leads to [Gq/G11 Pathway]
- OPRM1 leads to [Gi/Go Pathway]
- TACR3 leads to [Gq/G11 Pathway]
- NTSR1 leads to [Gq/G11 Pathway]

Also drawn, without a connecting line: (CXCR3, CCR5, BLR1 (CXCR5), CXCR4, CCR7, CX3CR1, CCR8, CCR9, CXCR6, CCR2, CCR1, CCR10, CCR3, ACKR1, CCR4, CCR6); (CXCR2 (CXCR1), FPR1, FPRL1, FPRL2, C3AR1, C5AR1); (SSTR2, SSTR4, SSTR3, SSTR5, SSTR1)

Genes and proteins (67): SSTR2, CXCR1, NPY2R, CXCR3, CCR5, GALR3, TACR1, BDKRB2, AGTR2, NMBR, AVPR2, TAC4, CXCR5, AGTR1, BDKRB1, NTSR2, CXCR4, NPY5R, CCR7, ATP8A1, OPRM1, AVPR1A, GALR1, CCKAR, MC3R, LHCGR, CCKBR, EDNRA, CX3CR1, GHSR, CCR8, CCR9, SSTR3, GRPR, EDNRB, MC4R, FSHR, TSHR, TACR3, GNRHR, BRS3, TRHR, AVPR1B, CXCR6, MC2R, NPY1R, SSTR5, TACR2, MC5R, MC1R, NPY4R, CCR2, OXTR, OPRK1, CCR1, SSTR1, NTSR1, GALR2, OPRD1, OPRL1, CCR10, C3AR1, C5AR1, CCR3, ACKR1, CCR4, CCR6

Metabolites: Oxytocin (CAS 50-56-6), Bradykinin (HMDB0004246)

Linked pathways: Gi/Go Pathway; Gq/G11 Pathway; Gs Pathway
Diagram labels: Vasopressin and Oxytocin Receptors; Glycoprotein Hormone Receptors; Chemokine Receptors; Angiotensin Receptors; Melanocortin Receptors; Bombesin Receptors; Releasing Hormone Receptors; Somatostatin Receptors; Chemotactic Receptors; Endothelin Receptors; Galanin Receptors; Cholecystokinin/ Gastrin Receptors; Bradykinin Receptors; Neuropeptide Y Receptors; Opioid Receptors; Tachykinin Receptors; Neurotensin Receptors
Notes on components:
- NTSR2: CAA71233 - human AA#
- NPY6R: human Acc# BAA13103